Pathway figure: Metabolic alterations in decompensated cirrhosis
Paper: Pathophysiology of decompensated cirrhosis: Portal hypertension, circulatory dysfunction, inflammation, metabolism and mitochondrial dysfunction. Cornelius Engelmann, et al. J Hepatol. ;75(Suppl 1):S49-S66. PMC9272511, F3

Caption: (A) In decompensated cirrhosis and ACLF, systemic inflammation increases energy consumption and mitochondria become dysfunctional. ATP production in peripheral organs declines in favour of less effective glycolysis and ROS production leading to cell and tissue injury. In order to cope with increased energy demands lipolysis and proteolysis are accelerated, increasing circulating lipids and amino acids. Lipids act as immune stimulants further aggravating systemic inflammation. Glutaminase is central in generating ammonia from amino acids that arise from proteolysis and intestinal translocation. Hyperammonaemia leads to mitochondrial dysfunction and tissue injury, aggravates skeletal muscle loss, and impairs neutrophil function, facilitating secondary infections which aggravate systemic inflammation. (B) Under normal conditions immune cells obtain most of their energy (about 36 ATPs per molecule of glucose) from the citric acid cycle (TCA or Krebs cycle) and OXPHOS, which take place in the matrix and the inner membrane, respectively, of the mitochondria. The TCA cycle produces NADH and FADH2, which initiate OXPHOS for ATP synthesis through the ETC. (C) Once activated, immune cells dampen OXPHOS and shift ATP production to aerobic glycolysis. The metabolic reprogramming of activated immune cells also implies the induction of the pentose phosphate pathway, which branches from glycolysis at the first committed step and use nutrients to generate nucleotides and NADPH. Aerobic glycolysis, which ultimately produces lactate, is less efficient than OXPHOS in energy production and only generates 2 ATPs per glucose molecule. Impaired OXPHOS in activated immune cells might also result in the leaking of electrons at the ETC, leading to enhanced production of ROS. α-KG, α-ketoglutarate; ETC, electron transport chain; G6P, glucose-6-phosphate; OXPHOS, oxidative phosphorylation; ROS, reactive oxygen species; TCA, tricarboxylic acid.
